HAVCR2 (hepatitis A virus cellular receptor 2)
Signalling relations curated in SPIKE. Organism: Homo sapiens.

Interacts with: LGALS9 [PMID 18617884]